iEC1364_W: Anaplerotic Reactions
Organism: Escherichia coli W
8 reactions and 10 genes.
The model file names no subsystems; reactions are grouped by the subsystem or pathway that their identifiers have in BiGG, VMH, KEGG or MetaCyc, so a group may be only a fragment of its pathway.

reaction | equation | compartment | EC | gene rule | PMID
ICL: Isocitrate lyase | Isocitrate => Glyoxylate + Succinate | cytosol | 4.1.3.1 | aceA [ECW_m4374] | -
MALS: Malate synthase | Acetyl-CoA + Glyoxylate + H2O => CoA + H+ + L-Malate | cytosol | 2.3.3.9 | aceB [ECW_m4373] or glcB [ECW_m3242] | -
ME1: Malic enzyme (NAD) | L-Malate + NAD+ => CO2 + NADH + Pyruvate | cytosol | 1.1.1.38, 1.1.1.39 | maeA [ECW_m1607] | -
ME2: Malic enzyme (NADP) | L-Malate + NADP+ => CO2 + NADPH + Pyruvate | cytosol | 1.1.1.40 | maeB [ECW_m2682] | -
PPA: Inorganic diphosphatase | H2O + Diphosphate => H+ + 2 Phosphate | cytosol | 3.6.1.1 | surE [ECW_m2950] or ppa [ECW_m4588] or ppx [ECW_m2725] | -
PPA2: Inorganic triphosphatase | H2O + Inorganic triphosphate => H+ + Phosphate + Diphosphate | cytosol | 3.6.1.25 | ppx [ECW_m2725] or surE [ECW_m2950] | -
PPC: Phosphoenolpyruvate carboxylase | CO2 + H2O + Phosphoenolpyruvate => H+ + Oxaloacetate + Phosphate | cytosol | 4.1.1.31 | ppc [ECW_m4312] | -
PPCK: Phosphoenolpyruvate carboxykinase | ATP + Oxaloacetate => ADP + CO2 + Phosphoenolpyruvate | cytosol | 4.1.1.49 | pck [ECW_m3658] | -